Reaction: D-lyxose (MNXM1368630) = D-xylulose (MNXM1371292)
Mass and charge balanced.
Compounds:
- D-lyxose (MNXM1368630; chebi:16789), C5H10O5, charge 0, SMILES O=C[C@@H](O)[C@@H](O)[C@H](O)CO
- D-xylulose (MNXM1371292; chebi:17140), C5H10O5, charge 0, SMILES O=C(CO)[C@@H](O)[C@H](O)CO

The same reaction in each source database:
- Rhea: D-lyxose = D-xylulose
- SABIO-RK: D-Xylulose = D-Lyxose

Names: D-lyxose ketol-isomerase; xylose isomerase
EC numbers: 5.3.1.15 (D-lyxose ketol-isomerase); 5.3.1.5 (xylose isomerase)
Source identifiers: Rhea 14201, SABIO-RK 1955
MetaNetX MNXR196501
